MNXR106522: R00422

Reaction: UDP-N-acetyl-alpha-D-glucosamine = a glycolipid
Not balanced or not checked.
Compounds:
- UDP-N-acetyl-alpha-D-glucosamine (MNXM1104529; chebi:57705), C17H25N3O17P2, charge -2, SMILES CC(=O)N[C@H]1[C@@H](OP(=O)([O-])OP(=O)([O-])OC[C@H]2O[C@@H](N3C=CC(=O)NC3=O)[C@H](O)[C@@H]2O)O[C@H](CO)[C@@H](O)[C@@H]1O
- a glycolipid (MNXM4601; chebi:33563)

The same reaction in each source database:
- KEGG R00422: UDP-N-acetyl-alpha-D-glucosamine <=> Glycolipid
- ModelSEED rxn05838 (R00422): UDP-N-acetylglucosamine = Glycolipid
